COL4A6: pathway-derived functional interactions
Reactome functional interaction network. Organism: Homo sapiens.

COL4A6 acts on [activation] F12.
COL4A6 acts on [catalysis, same complex] FYN.
COL4A6 is acted on by [catalysis, same complex, shared input] PTK2, PTK2B.
COL4A6 is acted on by [catalysis] CRTAP, P3H1, PPIB.
COL4A6 is functionally linked, without direction, to [same complex, shared input] ACTB, ACTBL2, ACTG1, ACTN1, ACTN2, ACTN4, CAV1, CD47, COL4A1, COL4A2, COL4A3, COL4A4, COL4A5, DMBT1, FLNA, FLNB, IBSP, ITGA1, ITGA10, ITGA11, ITGA2, ITGA2B, ITGA3, ITGA4, ITGA5, ITGA6, ITGA7, ITGA8, ITGA9, ITGAD, ITGAE, ITGAL, ITGAM, ITGAV, ITGAX, ITGB1, ITGB2, ITGB3, ITGB4, ITGB5, ITGB6, ITGB7, ITGB8, ITGBL1, PDNP1, SERPINH1, VCL.
COL4A6 is functionally linked, without direction, to [same complex] FN1, LAMA1, LAMA2, LAMA3, LAMA4, LAMA5, LAMB1, LAMB2, LAMB3, LAMB4, LAMC1, LAMC2, LAMC3, NTN4.
COL4A6 is functionally linked, without direction, to [shared input] LIMS1, PARVA, PARVB.